MNXR180077: TR_met809_c_x

Reaction: Reduced electron-transferring flavoprotein [side 1] = Reduced electron-transferring flavoprotein [side 2]
Mass and charge balanced. Transport between compartments.
Compounds:
- Reduced electron-transferring flavoprotein (MNXM162270; keggC:C04570)

The same reaction in each source database:
- ModelSEED rxn31969 (TR_met809_c_x): Reduced electron-transferring flavoprotein [inside] = Reduced electron-transferring flavoprotein [outside]
